Organism: Homo sapiens

Regulation collected from pathway and interaction resources:
- [this gene product] acts on [this gene product] [PhosphoSite, iPTMnet; PMID 9047384]

Target: RET/PTC2
Identifier: Q15300